Filip1l: innate immunity interactions
Curated in InnateDB. Organism: Mus musculus.

Zfp322a interacts with Filip1l (physical association; Filip1l dna). chromatin immunoprecipitation array, embryonic stem cell line, PMID 24550733